MNXR179408: RXN-1241-(NAD)

Reaction: NADH + (E)-ferulate = (E)-coniferaldehyde + NAD(+)
Not balanced or not checked.
Compounds:
- NADH (MNXM10; chebi:57945), C21H27N7O14P2, charge -2, SMILES NC(=O)C1=CN([C@@H]2O[C@H](COP(=O)([O-])OP(=O)([O-])OC[C@H]3O[C@@H](N4C=NC5=C4N=CN=C5N)[C@H](O)[C@@H]3O)[C@@H](O)[C@H]2O)C=CC1
- (E)-ferulate (MNXM573; chebi:29749), C10H9O4, charge -1, SMILES COC1=CC(/C=C/C(=O)[O-])=CC=C1O
- (E)-coniferaldehyde (MNXM858; chebi:16547), C10H10O3, charge 0, SMILES COC1=CC(/C=C/C=O)=CC=C1O
- NAD(+) (MNXM8; chebi:57540), C21H26N7O14P2, charge -1, SMILES NC(=O)C1=CC=C[N+]([C@@H]2O[C@H](COP(=O)([O-])OP(=O)([O-])OC[C@H]3O[C@@H](N4C=NC5=C4N=CN=C5N)[C@H](O)[C@@H]3O)[C@@H](O)[C@H]2O)=C1

The same reaction in each source database:
- ModelSEED rxn30781 (RXN-1241-(NAD); reac_647): NAD + Ferulaldehyde = NADH + Ferulate
